[3H]aldosterone
Type: synthetic organic

Targets:
1. Mineralocorticoid receptor [Nr3c2] (agonist, selective; pKd 9.4-9.5; rat; PMID 6320679, 16188378)
2. Mineralocorticoid receptor [NR3C2] (agonist; human; PMID 966452)